# tRNA (guanine10-N2)-dimethyltransferase
EC 2.1.1.213
Class: Transferases > Transferring one-carbon groups > Methyltransferases
Systematic name: S-adenosyl-L-methionine:tRNA (guanine10-N2)-dimethyltransferase
Also called: PAB1283; N(2),N(2)-dimethylguanosine tRNA methyltransferase; Trm-G10; PabTrm-G10; PabTrm-m2 2G10 enzyme

[Reaction]
* 2 S-adenosyl-L-methionine + guanine10 in tRNA = 2 S-adenosyl-L-homocysteine + N2-dimethylguanine10 in tRNA (overall reaction)
* (1a) S-adenosyl-L-methionine + guanine10 in tRNA = S-adenosyl-L-homocysteine + N2-methylguanine10 in tRNA
* (1b) S-adenosyl-L-methionine + N2-methylguanine10 in tRNA = S-adenosyl-L-homocysteine + N2-dimethylguanine10 in tRNA

[Substrates]
* S-adenosyl-L-methionine; guanine10 in tRNA; N2-methylguanine10 in tRNA

[Products]
* S-adenosyl-L-homocysteine; N2-dimethylguanine10 in tRNA; N2-methylguanine10 in tRNA

[Orthologs]
* tRNA (guanine10-N2)-dimethyltransferase (trm-G10, K07446)

[History]
* EC 2.1.1.213 created 2011 (EC 2.1.1.32 created 1972, part transferred 2011 to EC 2.1.1.213)

[References]
* Armengaud J et al. N2-methylation of guanosine at position 10 in tRNA is catalyzed by a THUMP domain-containing, S-adenosylmethionine-dependent methyltransferase, conserved in Archaea and Eukaryota. J Biol Chem 279:37142-52 (2004) PMID:15210688
